MSH2/6-BLM-p53-RAD51 complex

Organism: Homo sapiens

Subunits:
Bloom syndrome protein (BLM, UniProt P54132), EC 3.6.4.12. Participates in DNA replication and repair. Exhibits a magnesium-dependent ATP-dependent DNA-helicase activity that unwinds single- and double-stranded DNA in a 3'-5' direction. Involved in 5'-end resection of DNA during double-strand break (DSB) repair: unwinds DNA and recruits DNA2 which mediates the cleavage of 5'-ssDNA.
DNA mismatch repair protein Msh2 (MSH2, UniProt P43246). Component of the post-replicative DNA mismatch repair system (MMR). Forms two different heterodimers: MutS alpha (MSH2-MSH6 heterodimer) and MutS beta (MSH2-MSH3 heterodimer) which binds to DNA mismatches thereby initiating DNA repair. When bound, heterodimers bend the DNA helix and shields approximately 20 base pairs. MutS alpha recognizes single base mismatches and dinucleotide insertion-deletion loops (IDL) in the DNA. MutS beta recognizes larger insertion-deletion loops up to 13 nucleotides long. After mismatch binding, MutS alpha or beta forms a ternary complex with the MutL alpha heterodimer, which is thought to be responsible for directing the downstream MMR events, including strand discrimination, excision, and resynthesis. ATP binding and hydrolysis play a pivotal role in mismatch repair functions. The ATPase activity associated with MutS alpha regulates binding similar to a molecular switch: mismatched DNA provokes ADP-->ATP exchange, resulting in a discernible conformational transition that converts MutS alpha into a sliding clamp capable of hydrolysis-independent diffusion along the DNA backbone. This transition is crucial for mismatch repair. MutS alpha may also play a role in DNA homologous recombination repair. In melanocytes may modulate both UV-B-induced cell cycle regulation and apoptosis.
DNA mismatch repair protein Msh6 (MSH6, UniProt P52701). Component of the post-replicative DNA mismatch repair system (MMR). Heterodimerizes with MSH2 to form MutS alpha, which binds to DNA mismatches thereby initiating DNA repair. When bound, MutS alpha bends the DNA helix and shields approximately 20 base pairs, and recognizes single base mismatches and dinucleotide insertion-deletion loops (IDL) in the DNA. After mismatch binding, forms a ternary complex with the MutL alpha heterodimer, which is thought to be responsible for directing the downstream MMR events, including strand discrimination, excision, and resynthesis. ATP binding and hydrolysis play a pivotal role in mismatch repair functions. The ATPase activity associated with MutS alpha regulates binding similar to a molecular switch: mismatched DNA provokes ADP-->ATP exchange, resulting in a discernible conformational transition that converts MutS alpha into a sliding clamp capable of hydrolysis-independent diffusion along the DNA backbone. This transition is crucial for mismatch repair. MutS alpha may also play a role in DNA homologous recombination repair. Recruited on chromatin in G1 and early S phase via its PWWP domain that specifically binds trimethylated 'Lys-36' of histone H3 (H3K36me3): early recruitment to chromatin to be replicated allowing a quick identification of mismatch repair to initiate the DNA mismatch repair reaction.
DNA repair protein RAD51 homolog 1 (RAD51, UniProt Q06609). Participates in a common DNA damage response pathway associated with the activation of homologous recombination and double-strand break repair. Binds to single and double-stranded DNA and exhibits DNA-dependent ATPase activity. Underwinds duplex DNA and forms helical nucleoprotein filaments. Part of a PALB2-scaffolded HR complex containing BRCA2 and RAD51C and which is thought to play a role in DNA repair by HR. Plays a role in regulating mitochondrial DNA copy number under conditions of oxidative stress in the presence of RAD51C and XRCC3.
Cellular tumor antigen p53 (TP53, UniProt P04637). Acts as a tumor suppressor in many tumor types; induces growth arrest or apoptosis depending on the physiological circumstances and cell type. Involved in cell cycle regulation as a trans-activator that acts to negatively regulate cell division by controlling a set of genes required for this process. One of the activated genes is an inhibitor of cyclin-dependent kinases. Apoptosis induction seems to be mediated either by stimulation of BAX and FAS antigen expression, or by repression of Bcl-2 expression. In cooperation with mitochondrial PPIF is involved in activating oxidative stress-induced necrosis; the function is largely independent of transcription. Induces the transcription of long intergenic non-coding RNA p21 (lincRNA-p21) and lincRNA-Mkln1. LincRNA-p21 participates in TP53-dependent transcriptional repression leading to apoptosis and seem to have to effect on cell-cycle regulation. Implicated in Notch signaling cross-over. Prevents CDK7 kinase activity when associated to CAK complex in response to DNA damage, thus stopping cell cycle progression. Isoform 2 enhances the transactivation activity of isoform 1 from some but not all TP53-inducible promoters. Isoform 4 suppresses transactivation activity and impairs growth suppression mediated by isoform 1. Isoform 7 inhibits isoform 1-mediated apoptosis. Regulates the circadian clock by repressing CLOCK-ARNTL/BMAL1-mediated transcriptional activation of PER2 (PubMed:24051492).